Kulyashov2020 - Genome-Scale Metabolic Model for Geobacillus icigianus (BioModels BIOMD0000001091): Tropane, piperidine and pyridine alkaloid biosynthesis
Organism: Geobacillus icigianus
5 reactions and 12 genes.
The model assigns no subsystems; reactions are grouped by the KEGG pathway of their KEGG reaction, so a group may be only a fragment of its pathway.

1. L-lysine carboxy-lyase (cadaverine-forming), EC 4.1.1.18
   H+ + L-Lysine => Cadaverine + CO2  (cytosol)
   Genes: (EP10_14330 and KFX31625.1 and KFX36496.1) or KFX35725.1

2. putrescine:putrescine 4-aminobutyltransferase (ammonia-forming), EC 2.5.1.44
   2 Putrescine <=> Homospermidine + NH3  (cytosol)
   Genes: KFX35062.1 and KFX36246.1 and KFX35063.1 and EP10_04835

3. R04175
   2-Oxo-6-aminocaproate => delta1-Piperideine-2-carboxylate + H2O + H+  (cytosol)

4. acetyl-CoA:pseudotropine O-acetyltransferase, EC 2.3.1.186
   Acetyl-CoA + Pseudotropine <=> CoA + Acetylpseudotropine  (cytosol)
   Genes: KFX34475.1 and EP10_06420

5. L-Phenylalanine:2-oxoglutarate aminotransferase, EC 2.6.1.57, 2.6.1.1, 2.6.1.9, 2.6.1.5, 2.6.1.58
   2-Oxoglutarate + L-Phenylalanine <=> L-Glutamate + Phenylpyruvate  (cytosol)
   Genes: KFX32681.1 and EP10_12380